Leniolisib phosphate (JAN/USAN)
KEGG drug D11159
Also called: Joenja (TN)

Properties
Formula: C21H25F3N6O2. H3PO4
Exact mass: 548.1760
Mol weight: 548.45

Efficacy
Immunomodulator, Phosphatidylinositol 3-kinase inhibitor

Diseases
Activated phosphoinositide 3-kinase delta syndrome

Targets
PIK3CD

Pathways of the targets
Inositol phosphate metabolism (hsa00562)
PI3K-Akt signaling pathway (hsa04151)

Metabolism
Enzyme: CYP3A4

Class
Antineoplastic
DG03139  PI3K inhibitor
Metabolizing enzyme substrate
DG01633  CYP3A/CYP3A4 substrate
DG02913  CYP3A4 substrate

Classification
Anatomical Therapeutic Chemical (ATC) classification > L ANTINEOPLASTIC AND IMMUNOMODULATING AGENTS > L03 IMMUNOSTIMULANTS > L03A IMMUNOSTIMULANTS > L03AX Other immunostimulants > L03AX22 Leniolisib
USP drug classification > Genetic, Enzyme, or Protein Disorder: Replacement, Modifiers, Treatment > Leniolisib
Drug groups > Antineoplastic > DG03139  PI3K inhibitor > DG02927  Leniolisib
Drug groups > Metabolizing enzyme substrate > DG01633  CYP3A/CYP3A4 substrate > DG02913  CYP3A4 substrate > DG02927  Leniolisib
Target-based classification of drugs > Enzymes > Transferases (EC2) > Phosphotransferase > PIK3CD
New drug approvals in the USA [br08319.html] > New molecular entities and new therapeutic biological products
New drug approvals in the USA, Europe and Japan [br08328.html] > Approval dates by FDA, EMA and PMDA
Drug metabolizing enzymes and transporters [br08309.html] > Drug metabolizing enzymes

Comment
ATC code: L03AX22
Chemical structure group: DG02927
Product (DG02927): D11159<US>

Cross-references
CAS: 1354691-97-6
PubChem: 376219083
